MNXR168590: reaction in the MetaNetX namespace

Reaction: a fatty acid (MNXM1371144) + 1-O-alkyl-2-acyl-sn-glycerol (MNXM741340) = 1-O-alkyl-2,3-diacyl-sn-glycerol (MNXM145718) + H2O (WATER)
Not balanced or not checked.

The same reaction in each source database:
- Rhea 44948: 1-O-alkyl-2,3-diacyl-sn-glycerol + H2O = 1-O-alkyl-2-acyl-sn-glycerol + a fatty acid + H(+)
